Category: SIX/Sine oculis homeobox
Organism: Homo sapiens
Source: UniProt family, family

Members (6):
1. SIX1, SIX2, SIX3, SIX4, SIX5, SIX6